# Isoleucine biosynthesis, threonine => 2-oxobutanoate => isoleucine
KEGG module M00570
Class: Pathway modules > Amino acid metabolism > Branched-chain amino acid metabolism

Reaction steps:
Step 1: L-Threonine => 2-Oxobutanoate. L-Threonine <=> 2-Oxobutanoate + Ammonia (R00996, EC 4.3.1.19); catalysed by threonine dehydratase (ilvA, tdcB, K01754), L-serine/L-threonine ammonia-lyase (SDS, SDH, K17989). Genes: human SDS, SDSL; budding yeast ILV1, CHA1; Arabidopsis OMR1; E. coli tdcB, ilvA.
Step 2: 2-Oxobutanoate => (S)-2-Aceto-2-hydroxybutanoate. Pyruvate + 2-Oxobutanoate <=> (S)-2-Aceto-2-hydroxybutanoate + CO2 (R08648, EC 2.2.1.6); catalysed by acetolactate synthase I/II/III large subunit (ilvB, ilvG, K01652), acetolactate synthase I/III small subunit (ilvH, ilvN, K01653), acetolactate synthase II small subunit (ilvM, K11258). Genes: budding yeast ILV2, ILV6; Arabidopsis CSR1, AT2G31810, VAT1; E. coli ilvI, ilvB, ilvH, ilvN, ilvM.
Step 3: (S)-2-Aceto-2-hydroxybutanoate => (R)-3-Hydroxy-3-methyl-2-oxopentanoate. (S)-2-Aceto-2-hydroxybutanoate <=> (R)-3-Hydroxy-3-methyl-2-oxopentanoate (R05069, EC 1.1.1.86, 5.4.99.3); catalysed by ketol-acid reductoisomerase (ilvC, K00053). Genes: budding yeast ILV5; Arabidopsis AT3G58610; E. coli ilvC.
Step 4: (R)-3-Hydroxy-3-methyl-2-oxopentanoate => (R)-2,3-Dihydroxy-3-methylpentanoate. (R)-2,3-Dihydroxy-3-methylpentanoate + NADP+ <=> (R)-3-Hydroxy-3-methyl-2-oxopentanoate + NADPH + H+ (R05068, EC 1.1.1.86); catalysed by ketol-acid reductoisomerase (ilvC, K00053). Genes: budding yeast ILV5; Arabidopsis AT3G58610; E. coli ilvC.
Step 5: (R)-2,3-Dihydroxy-3-methylpentanoate => (S)-3-Methyl-2-oxopentanoic acid. (R)-2,3-Dihydroxy-3-methylpentanoate <=> (S)-3-Methyl-2-oxopentanoic acid + H2O (R05070, EC 4.2.1.9); catalysed by dihydroxy-acid dehydratase (ilvD, K01687). Genes: budding yeast ILV3; Arabidopsis AT3G23940; E. coli ilvD.
Step 6: (S)-3-Methyl-2-oxopentanoic acid => L-Isoleucine. L-Isoleucine + 2-Oxoglutarate <=> (S)-3-Methyl-2-oxopentanoic acid + L-Glutamate (R02199, EC 2.6.1.42); catalysed by branched-chain amino acid aminotransferase (ilvE, K00826). Genes: human BCAT1, BCAT2; budding yeast BAT1, BAT2; Arabidopsis BCAT-1, BCAT-2, BCAT7, AT1G50110, BCAT3, ATBCAT-5; E. coli ilvE.

Required orthologs, block by block:
Step 1: L-serine/L-threonine ammonia-lyase (SDS, SDH, K17989) or threonine dehydratase (ilvA, tdcB, K01754)
Step 2: complex of acetolactate synthase I/II/III large subunit (ilvB, ilvG, K01652) + [acetolactate synthase I/III small subunit (ilvH, ilvN, K01653) or acetolactate synthase II small subunit (ilvM, K11258)]
Step 3: ketol-acid reductoisomerase (ilvC, K00053)
Step 4: dihydroxy-acid dehydratase (ilvD, K01687)
Step 5: branched-chain amino acid aminotransferase (ilvE, K00826)

Logical definition:
(K17989,K01754) K01652+(K01653,K11258) K00053 K01687 K00826

Organisms with the complete set:
  7710 genomes: Bacteria 7063, Fungi 188, Plants 175, Archaea 149, Other 135
  Including Saccharomyces cerevisiae (budding yeast), Arabidopsis thaliana (thale cress), Escherichia coli K-12 MG1655, Bacillus subtilis subsp. subtilis 168

Pathways:
  Valine, leucine and isoleucine biosynthesis (map00290)
  Metabolic pathways (map01100)
  Biosynthesis of amino acids (map01230)
